Regulator: NPY1R
Type: protein
Organism: Homo sapiens
Identifier: P25929
Protein name: Neuropeptide Y receptor type 1

Targets:
NPY1R up-regulates the activity of GNAI1 by binding. PMID 35302493
NPY1R up-regulates the activity of GNAI2 by binding. PMID 35302493
NPY1R up-regulates the activity of GNAO1 by binding. PMID 37742189, PMID 35302493
NPY1R up-regulates the activity of GNAZ by binding. PMID 35302493